L-Cystathionine (cpd19019) in ModelSEED biochemistry

formula C7H14N2O4S, charge 0, mass 222.0; SMILES [NH3+][C@@H](CCSC[C@H]([NH3+])C(=O)[O-])C(=O)[O-]; InChIKey ILRYLPWNYFXEMH-WHFBIAKZSA-N

Synonyms: (2R)-2-azaniumyl-4-{[(2R)-2-azaniumyl-2-carboxylatoethyl]sulfanyl}butanoate; L,L-cystathionine; L-cystathionine zwitterion; cystathionine

KEGG C02291; MetaCyc L-CYSTATHIONINE; ChEBI 58161; BiGG cyst__L, cysth__L

Formed in:
- L-Serine + Homocysteine <=> H2O + L-Cystathionine (rxn15167, EC 4.2.1.22)
- L-Cysteine + O-Succinyl-L-homoserine => Succinate + H+ + L-Cystathionine (rxn15395, EC 2.5.1.48, 4.2.99.9)
- L-Cysteine + O-Phospho-L-homoserine => Phosphate + L-Cystathionine (rxn19343, EC 2.5.1.-)
- L-Cysteine + L-Homoserine => H2O + L-Cystathionine (rxn19346)
- L-Cysteine + O-Acetyl-L-homoserine => Acetate + H+ + L-Cystathionine (rxn28338)
- H2O [inside] + ATP [inside] + L-Cystathionine [outside] => ADP [inside] + Phosphate [inside] + H+ [inside] + L-Cystathionine [inside] (rxn30257)
- L-Cystathionine [inside] <=> L-Cystathionine [outside] (rxn30258)
- Homocysteine + O-Acetyl-L-serine => Acetate + H+ + L-Cystathionine (rxn40142, EC 2.5.1.134)
- L-Cysteine => H2S + L-Cystathionine (rxn45238)
Consumed in:
- H2O + L-Cystathionine <=> NH3 + Pyruvate + Homocysteine (rxn15166, EC 4.4.1.8)
- H2O + L-Cystathionine <=> NH3 + L-Cysteine + 2-Oxobutyrate (rxn30633)
- L-Cystathionine <=> L-Cysteine + 2-Aminobut-2-enoate (rxn39917)
- L-Cystathionine <=> Homocysteine + Dehydroalanine (rxn42332)
- L-Cystathionine => L-Cysteine + 2-aminobut-2-enoate (rxn49649)